Caption: Type II fatty acid biosynthesis in bacteria and eukaryotes: (a) Fatty acid biosynthesis is initiated by the formation of malonyl-ACP from malonyl-CoA and holo-ACP by malonyl-CoA acyltransferase (MCAT, FabD). (b) β-ketoacyl ACP synthase III (KSIII, FabH) is responsible for the initial condensation of malonyl-ACP with acetyl-CoA. (c) 3-oxoacyl ACP ketoreductase (KR, FabG) reduces the keto group and (d) 3-hydroxyacyl ACP dehydratase (DH, FabA/FabZ) eliminates water. (e) enoyl ACP reductase (ER, FabI) reduces the double bond using NADH. Iterative activity of KS, KR, DH and ER domains extends the chain by two carbons each cycle. β-ketoacyl ACP synthase I (KSI, FabB) extends the chain from C4 to C16 and β-ketoacyl ACP synthase II (KS2, FabF) forms C18 from C16 (f and g). In the bacterial termination pathway, fatty acids are transferred from acyl-ACP to glycerol-3-phosphate for phospholipid formation using an acyl transferase (AT) (h1), and in the eukaryotic pathway, mature fatty acids are hydrolyzed from acyl-ACP by an acyl-ACP thioesterase (TE) (h2).
Paper: Evolution of acyl-ACP-thioesterases and β-ketoacyl-ACP-synthases revealed by protein-protein interactions. Joris Beld, et al. J Appl Phycol. ;26(4):1619-1629. PMC4125210, F1
Pathway figure: Type II fatty acid biosynthesis in bacteria and eukaryotes: (a) Fatty acid biosynthesis is initiated by the formation of malonyl-ACP from malonyl-CoA and holo-ACP by malonyl-CoA acyltransferase (MCAT, FabD)
